# RAD21 (RAD21 cohesin complex component)

Organism: Homo sapiens
Source: CollecTRI2
Regulator class: candidate transcription cofactor
Content: signed links from curated resources and from text mining of abstracts (ExTRI2); counts in brackets are statements of an increase or a decrease

Activated targets (16):
- ADCY2 (adenylate cyclase 2): ExTRI2; PMID 22550178
- ARG1 (arginase 1): ExTRI2; PMID 36538854
- DNAH8 (dynein axonemal heavy chain 8): ExTRI2 (2 up, 0 down); PMID 17055978
- RB1 (RB transcriptional corepressor 1): ExTRI2; PMID 26529363
- PPARG (peroxisome proliferator activated receptor gamma): ExTRI2 (2 up, 0 down); PMID 36538854, 37250326
- VEGFA (vascular endothelial growth factor A): ExTRI2 (2 up, 0 down); PMID 33741460
- KLF4 (KLF transcription factor 4): ExTRI2; PMID 36538854
- CDKN1C (cyclin dependent kinase inhibitor 1C): ExTRI2; PMID 25002401
- S1PR1 (sphingosine-1-phosphate receptor 1): ExTRI2; PMID 28831167
- IKZF3 (IKAROS family zinc finger 3): ExTRI2; PMID 38018448
- LAT (linker for activation of T cells): ExTRI2; PMID 33692212
- OPCML (opioid binding protein/cell adhesion molecule like): ExTRI2; PMID 36152741
- MYC (MYC proto-oncogene, bHLH transcription factor): ExTRI2 (3 up, 1 down); PMID 23145106, 18219272, 26529363
- IL10 (interleukin 10): ExTRI2; PMID 36538854
- CDK4 (cyclin dependent kinase 4): ExTRI2; PMID 26529363
- PCNP (PEST proteolytic signal containing nuclear protein): ExTRI2 (2 up, 0 down); PMID 35468892

Repressed targets (17):
- APOB (apolipoprotein B): ExTRI2, SIGNOR (0 up, 4 down); PMID 25575569
- ATM (ATM serine/threonine kinase): ExTRI2; PMID 33251678
- CD274 (CD274 molecule): ExTRI2; PMID 35149558
- CFTR (CF transmembrane conductance regulator): ExTRI2; PMID 25081205
- FCGR2B (Fc gamma receptor IIb): ExTRI2; PMID 36538854
- HOXA7 (homeobox A7): ExTRI2 (0 up, 2 down); PMID 27554164
- HOXA9 (homeobox A9): ExTRI2 (0 up, 3 down); PMID 27554164
- ID2 (inhibitor of DNA binding 2): ExTRI2; PMID 21478550
- IL1B (interleukin 1 beta): ExTRI2; PMID 36538854
- ITGA5 (integrin subunit alpha 5): ExTRI2 (0 up, 2 down); PMID 27466323
- KRT14 (keratin 14): ExTRI2; PMID 18219272
- MAFA (MAF bZIP transcription factor A): ExTRI2 (0 up, 2 down); PMID 29529600
- NOS2 (nitric oxide synthase 2): ExTRI2; PMID 36538854
- PDCD1LG2 (programmed cell death 1 ligand 2): ExTRI2; PMID 35149558
- RUNX1 (RUNX family transcription factor 1): ExTRI2, SIGNOR (0 up, 3 down); PMID 24321385, 32323916, 25575569
- TGFB1 (transforming growth factor beta 1): ExTRI2 (1 up, 2 down); PMID 36538854, 27466323
- TNF (tumor necrosis factor): ExTRI2; PMID 36538854

Targets with no sign in the literature, given a positive sign by the database's default rules (25):
- CCNB1 (cyclin B1): ExTRI2; PMID 29797792
- CDK1 (cyclin dependent kinase 1): ExTRI2; PMID 29797792
- CYP11A1 (cytochrome P450 family 11 subfamily A member 1): ExTRI2; PMID 12145340
- DCTN6 (dynactin subunit 6): ExTRI2; PMID 29797792
- DHFR (dihydrofolate reductase): ExTRI2; PMID 8208618
- ELAVL1 (ELAV like RNA binding protein 1): ExTRI2; PMID 37164303
- ERBB3 (erb-b2 receptor tyrosine kinase 3): ExTRI2; PMID 32370157
- H19 (H19 imprinted maternally expressed transcript): ExTRI2; PMID 18219272
- HBB (hemoglobin subunit beta): ExTRI2; PMID 28161276
- HMGA2 (high mobility group AT-hook 2): ExTRI2; PMID 37534584
- IGF2 (insulin like growth factor 2): ExTRI2; PMID 18219272
- IL20 (interleukin 20): ExTRI2; PMID 27072133
- KLF5 (KLF transcription factor 5): ExTRI2; PMID 34707247
- MYB (MYB proto-oncogene, transcription factor): ExTRI2; PMID 37534584
- NCOR1 (nuclear receptor corepressor 1): ExTRI2; PMID 37534584
- NIPBL (NIPBL cohesin loading factor): ExTRI2; PMID 27791135
- PERP (p53 apoptosis effector related to PMP22): ExTRI2; PMID 32370157
- RARG (retinoic acid receptor gamma): ExTRI2; PMID 23549118
- SETDB1 (SET domain bifurcated histone lysine methyltransferase 1): ExTRI2; PMID 37534584
- SHH (sonic hedgehog signaling molecule): ExTRI2; PMID 33863876
- SMC1A (structural maintenance of chromosomes 1A): ExTRI2; PMID 17055978
- SMC3 (structural maintenance of chromosomes 3): ExTRI2; PMID 17055978
- SOX4 (SRY-box transcription factor 4): ExTRI2; PMID 27072133
- TP53 (tumor protein p53): ExTRI2; PMID 29797792
- XPO1 (exportin 1): ExTRI2; PMID 29797792
